Text mining of the figure suggests these Homo sapiens genes: NOTCH1, NOTCH2, NOTCH3, NOTCH4, AKT1, AKT2, AKT3, NFKB1, DHH, IHH, SHH, SMO, SMOX, GLI1, CD40, ARHGEF7, ASCC1, H3P40, RELA, SYT1, GORASP1, WNK1, MTOR, ERVW-4

Caption: Effect of Baicalein on different signaling pathways. The schematic view represents the molecular mechanisms of Baicalein inhibiting cell proliferation through the Notch/Hes pathway. Cells undergo apoptosis following the treatment of Baicalein, which hampers the signal transduction between Akt and NF-κB signaling pathways. CSCs lose their self-replicating feature after Baicalein treatment, downregulating the Shh receptor and effectors.
Paper: Baicalein as Promising Anticancer Agent: A Comprehensive Analysis on Molecular Mechanisms and Therapeutic Perspectives. A K M Helal Morshed, et al. Cancers (Basel). 2023 Apr;15(7). PMC10093079, F4
Pathway figure: Effect of Baicalein on different signaling pathways
